Pathway figure: Beyond Tumors: The Pivotal Role of TRIM Proteins in Chronic Non-Tumor Lung Diseases
Paper: Beyond Tumors: The Pivotal Role of TRIM Proteins in Chronic Non-Tumor Lung Diseases. Xiangfei Huang, et al. J Inflamm Res. 2025;18(NA). PMC11812559, F2
Possible Homo sapiens genes, matched automatically to the figure's text: SMAD2, SMAD3, SMAD4

Caption: TRIM37 inhibits the proliferation and migration of ASMCs by suppressing Wnt/β-catenin pathway activation; TRIM33 blunts the proliferation and migration of ASMCs by inhibiting Wnt/β-catenin pathway activation through its interaction with Smad4
